Emerging role of honeysuckle flower in inflammatory bowel disease
The emerging role of honeysuckle flower in inflammatory bowel disease. Peter Muro, et al. Front Nutr. 2025;12(NA). PMC11985448, F3

L. japonica regulation of NF-κB signaling pathway. The figure depicts the regulatory mechanisms of the NF-κB signaling pathway, which plays a pivotal role in inflammation and immune responses associated with IBD. Bioactive components from L. japonica, such as luteolin, cyanidin-3-glucoside (C3G), and quercetin, inhibit NF-κB activation. This inhibition leads to a reduction in inflammatory responses and alleviation of IBD symptoms

Text mining of the figure suggests these Homo sapiens genes: NFKB1, NFKBIA, TNF, CHUK, IKBKB, IKBKG, IKBKE, TBK1, IL6, CXCL8, RAPGEF1
